Automatic matches of the figure's words to Homo sapiens gene names (unchecked): AMT, OMP, TST, CBS

Caption: Predicted models for central metabolisms of A. thiooxidans strains, including carbon assimilation (A), nitrogen metabolism (B), and sulfur oxidation (C). In the incomplete TCA cycle (citrate cycle), 2-oxoglutarate dehydrogenase that catalyzes the transformation of 2-oxoglutarate to succinyl-CoA was predicted to be absent (orange area), which were also previously reported in some other studies (,). The nitrate reductase (NarGHJI) and nitrite reductase (NirBD) pertaining to dissimilatory nitrate reduction, and putative assimilatory nitrate reductase catalytic subunit (NasA) associated to assimilatory nitrate reduction were predicted to be present in A. thiooxidans species except for ATCC 19377 (green area). For strain ATCC 19377, ammonium was required as an alternative nitrogen source. Unlike other A. thiooxidans strains, a key enzyme sulfur oxygenase reductase (SOR) involved in sulfur oxidation was absent in draft genome of strain ATCC 19377 probably due to the low sequencing depth (blue area). CBS, carboxysome; PP pathway, pentose phosphate pathway; CODH, carbon-monoxide dehydrogenase; CBB cycle, Calvin–Benson–Bassham cycle; G3P, glyceraldehyde-3-phosphate; Amt, ammonia transporter; Nrt, nitrate/nitrite transporter; NRT, nitrate transporter; NarGHJI, nitrate reductase; NirBD, nitrite reductase; NasA, assimilatory nitrate reductase catalytic subunit; GlnA, glutamine synthetase; OMP, outer membrane protein; SQR, sulfide quinone oxidoreductase; TQO, thiosulfate:quinone oxidoreductase; TetH, tetrathionate hydrolase; Sox, sulfur oxidizing protein; TST, thiosulfate sulfurtransferase; HDR, heterodisulfide reductase.
Paper: In Silico Genome-Wide Analysis Reveals the Potential Links Between Core Genome of Acidithiobacillus thiooxidans and Its Autotrophic Lifestyle. Xian Zhang, et al. Front Microbiol. 2018;9:1255. PMC6002666, F4
Pathway figure: Predicted models for central metabolisms of A
